Pathway figure: Proposed pathway of RSK related genes
Paper: Growth Concerns in Coffin–Lowry Syndrome: A Case Report and Literature Review. Ying Lv, et al. Front Pediatr. 2018;6:430. PMC6357678, Figure 4

Caption: The proposed pathway of RSK related genes. Multiple pathological stimuli, such as intrauterine malnutrition, trigger downstream signaling cascades of MAPK, which modulate the cell proliferation and bone mineralization.
